Photoreceptor cell maintenance enabled by ift74, ift88, and kif3a Drer
GO-CAM causal activity model. Organism: Danio rerio.

Activities:
1. activity of ift74 [PMID 34502236]
   is causally upstream of or within cilium organization [PMID 34502236]
2. activity of ift74 [PMID 34502236]
   is causally upstream of or within photoreceptor cell maintenance [PMID 34502236]
3. activity of ift74 [PMID 34502236]
   is causally upstream of or within photoreceptor cell outer segment organization [PMID 34502236]
4. activity of ift74 [PMID 34502236]
   is causally upstream of or within opsin transport [PMID 34502236]
5. activity of ift88 [PMID 34502236]
   is causally upstream of or within photoreceptor cell maintenance [PMID 34502236]
6. activity of ift88 [PMID 34502236]
   is causally upstream of or within cilium organization [PMID 34502236]
7. activity of kif3a [PMID 34502236]
   is causally upstream of or within photoreceptor cell maintenance [PMID 34502236]
8. activity of kif3a [PMID 34502236]
   is causally upstream of or within cilium organization [PMID 34502236]
Other statements:
- cilium organization
- ift74
- molecular_function
- opsin transport
- photoreceptor cell maintenance
- photoreceptor cell outer segment organization

Gene products: ift74, ift88, kif3a